Nutrient sensing by transporter-like plasma membrane sensors
Nutrient sensing and signaling in the yeast Saccharomyces cerevisiae. Michaela Conrad, et al. FEMS Microbiol Rev. 2014 Mar;38(2):254-299. PMC4238866, F7

Nutrient sensing by transporter-like plasma membrane sensors. The Snf3-Rgt2 glucose-sensing pathway. (a) Glucose binding to the Snf3/Rgt2 sensors recruits Mth1 and Std1 to the plasma membrane, where they are phosphorylated by Yck1,2. This phosphorylation targets them for ubiquitination by Grr1 and degradation by the proteasome, exposing Rgt1 to phosphorylation by PKA. This turns Rgt1 into a transcriptional activator for the expression of HXT (hexose transporter) genes. (b) In absence of glucose, Yck1,2 fail to phosphorylate Mth1 and Std1, which are no longer degraded and enter the nucleus to repress the expression of HXT genes. The SPS amino acid-sensing pathway. (c) In the presence of external amino acids, the amino acids bind to Ssy1, causing recruitment of the Yck1,2 protein kinases. They hyperphosphorylate Ptr3 and the Ssy5 prodomain, making it sensitive to ubiquitination by Grr1, after which it is broken down by the proteasome. Subsequently, the enhanced Ssy5 protease activity toward Stp1,2 leads to the removal of the N-terminal part of Stp1,2, which enables it to enter the nucleus and activate transcription of the target AAP genes. (d) In the absence of extracellular amino acids, phosphorylation of Ssy5 is counteracted by the phosphatase PP2A and its subunit Rts1, which keeps Ssy5 inactive. This prevents migration of Stp1,2 from the cytosol to the nucleus, and the expression of AAP genes is thus kept down.

Text mining of the figure suggests these Homo sapiens genes: NUDT1, PSMA1, PSMA2, PSMA3, PSMA4, PSMA5, PSMA6, PSMA7, PSMA8, PSMB1, PSMB10, PSMB2, PSMB3, PSMB4, PSMB5, PSMB6, PSMB7, PSMB8, PSMB9, PSMC1, PSMC2, PSMC3, PSMC4, PSMC5, PSMC6, PSMD1, PSMD10, PSMD11, PSMD12, PSMD13, PSMD14, PSMD2, PSMD3, PSMD4, PSMD5, PSMD6, PSMD7, PSMD8, PSMD9, PSME1, PSME2, PSME3, PSMF1, SEM1, USP5, PRKAR1A, PRKAR1B, PRKAR2A, PRKAR2B, PRKACA, PRKACB, PRKACG, SIDT1, HIRA, UBQLN3, HAND1, PTPA, SLC15A3, CAT, CRAT, GLYAT, SULT1A1, SULT1A2, SERPINF2
